Organism: Homo sapiens
Source: DisGeNet, disease

Members (3):
- AGK, SLC25A4, SOD2

Category: Cataract and cardiomyopathy